Lipids
Homo sapiens, Comparative Toxicogenomics Database, MeSH D008055

Lipids results in increased secretion of protein:
- ELANE (PMID 25920576)

Lipids deficiency results in increased expression of mRNA:
- HMGCR (PMID 12477733)

Lipids deficiency results in increased cleavage of protein:
- SREBF1 (PMID 30140005)

Lipids deficiency results in decreased expression of protein:
- VEGFA (PMID 26087400)

Interactions in context:
- [Lipids deficiency results in increased susceptibility to fatostatin] which results in decreased expression of ACACA mRNA (PMID 30140005)
- [Lipids deficiency results in increased susceptibility to fatostatin] which results in decreased expression of ACLY mRNA (PMID 30140005)
- ADRB2 gene polymorphism affects the reaction [Terbutaline results in increased metabolism of Lipids] (PMID 11429395)
- ADRB2 protein affects the metabolism of Lipids (PMID 15798957)
- ADRB2 protein promotes the reaction [Terbutaline results in increased metabolism of Lipids] (PMID 11429395)
- [Methotrexate analog binds to Lipids] which results in decreased expression of AOC3 mRNA (PMID 24065615)
- Bezafibrate promotes the reaction [APOA1 protein results in increased secretion of Lipids] (PMID 19201410)
- Fenofibrate promotes the reaction [APOA1 protein results in increased secretion of Lipids] (PMID 19201410)
- Gemfibrozil promotes the reaction [APOA1 protein results in increased secretion of Lipids] (PMID 19201410)
- GW 501516 promotes the reaction [APOA1 protein results in increased secretion of Lipids] (PMID 19201410)
- Hypochlorous Acid results in increased oxidation of [APOA1 protein binds to Lipids] (PMID 33861588)
- [Hypochlorous Acid results in increased oxidation of [APOA1 protein binds to Lipids]] which results in decreased activity of LCAT protein (PMID 33861588)
- LY 518674 promotes the reaction [APOA1 protein results in increased secretion of Lipids] (PMID 19201410)
- CES1 protein binds to and results in increased hydrolysis of Lipids (PMID 16282638)
- [Methotrexate analog binds to Lipids] which results in decreased expression of CXCL2 mRNA (PMID 24065615)
- 1,2-bis(2-aminophenoxy)ethane N,N,N',N'-tetraacetic acid acetoxymethyl ester inhibits the reaction [Lipids results in increased secretion of ELANE protein] (PMID 25920576)
- ESR1 protein promotes the reaction [Tamoxifen results in increased abundance of Lipids] (PMID 20079722)
- [Lipids deficiency results in increased susceptibility to fatostatin] which results in decreased expression of FASN mRNA (PMID 30140005)
- GLS protein affects the localization of Lipids (PMID 31040181)
- GNB3 gene polymorphism affects the metabolism of Lipids (PMID 11978662)
- IGF1 protein affects the abundance of Lipids (PMID 18755261)
- [[IL6 protein co-treated with IL1B protein co-treated with TNF protein] affects the susceptibility to [Testosterone co-treated with Estradiol co-treated with Progesterone]] which affects the abundance of Lipids (PMID 20621171)
- [Methotrexate analog binds to Lipids] which results in decreased expression of IL1B mRNA (PMID 24065615)
- [[Testosterone co-treated with Estradiol co-treated with Progesterone] affects the susceptibility to [IL6 protein co-treated with IL1B protein co-treated with TNF protein]] which affects the abundance of Lipids (PMID 20621171)
- LDLR protein affects the uptake of Lipids analog (PMID 12107554)
- [Troglitazone results in increased expression of LPL protein] which results in increased metabolism of Lipids (PMID 10233209)
- 3-methylquercetin inhibits the reaction [Lipids results in decreased expression of NOS3] (PMID 16891912)
- Drugs, Chinese Herbal inhibits the reaction [Lipids results in decreased expression of NOS3] (PMID 16891912)
- Quercetin inhibits the reaction [Lipids results in decreased expression of NOS3] (PMID 16891912)
- NR1H3 protein promotes the reaction [24,25-epoxycholesterol results in increased abundance of Lipids] (PMID 20079722)
- NR1H3 protein promotes the reaction [paxilline results in increased abundance of Lipids] (PMID 20079722)
- NR1H4 protein promotes the reaction [pregna-4,17-diene-3,16-dione results in increased abundance of Lipids] (PMID 20079722)
- NR1I2 protein affects the abundance of Lipids (PMID 20079722)
- NR1I2 protein promotes the reaction [hyperforin results in increased abundance of Lipids] (PMID 20079722)
- NR1I2 protein promotes the reaction [Rifampin results in increased abundance of Lipids] (PMID 20079722)
- NR1I3 protein promotes the reaction [Androstenols results in increased abundance of Lipids] (PMID 20079722)
- 3-methylquercetin inhibits the reaction [Lipids results in increased expression of OLR1] (PMID 16891912)
- Drugs, Chinese Herbal inhibits the reaction [Lipids results in increased expression of OLR1] (PMID 16891912)
- Quercetin inhibits the reaction [Lipids results in increased expression of OLR1] (PMID 16891912)
- PPARG protein promotes the reaction [Thiazolidinediones results in increased abundance of Lipids] (PMID 20079722)
- [Lipids deficiency results in increased susceptibility to fatostatin] which results in decreased expression of SCD mRNA (PMID 30140005)
- fatostatin inhibits the reaction [Lipids deficiency results in increased cleavage of SREBF1 protein] (PMID 30140005)
- [Lipids deficiency results in increased susceptibility to fatostatin] which results in increased cleavage of SREBF1 protein (PMID 30140005)
- [Methotrexate analog binds to Lipids] which results in increased expression of TGFB1 mRNA (PMID 24065615)
- [Methotrexate analog binds to Lipids] which results in decreased expression of TLR2 mRNA (PMID 24065615)
- [Methotrexate analog binds to Lipids] which results in decreased expression of TNF mRNA (PMID 24065615)
- USF1 gene polymorphism promotes the reaction [CGP 12177 results in increased metabolism of Lipids] (PMID 15985485)
- USF1 gene polymorphism promotes the reaction [Colforsin results in increased metabolism of Lipids] (PMID 15985485)
- USF1 gene polymorphism promotes the reaction [Dobutamine results in increased metabolism of Lipids] (PMID 15985485)
- USF1 gene polymorphism promotes the reaction [Norepinephrine results in increased metabolism of Lipids] (PMID 15985485)
- USF1 gene polymorphism promotes the reaction [Terbutaline results in increased metabolism of Lipids] (PMID 15985485)
- USF1 protein affects the reaction [CGP 12177 results in increased metabolism of Lipids] (PMID 15985485)
- USF1 protein affects the reaction [Colforsin results in increased metabolism of Lipids] (PMID 15985485)
- USF1 protein affects the reaction [Dobutamine results in increased metabolism of Lipids] (PMID 15985485)
- USF1 protein affects the reaction [Norepinephrine results in increased metabolism of Lipids] (PMID 15985485)
- USF1 protein affects the reaction [Terbutaline results in increased metabolism of Lipids] (PMID 15985485)
- VDR protein promotes the reaction [Calcifediol results in increased abundance of Lipids] (PMID 20079722)
- fatostatin affects the reaction [Lipids deficiency inhibits the reaction [Oxygen deficiency results in increased expression of VEGFA protein]] (PMID 26087400)
- fatostatin inhibits the reaction [Lipids deficiency results in decreased expression of VEGFA protein] (PMID 26087400)
- Lipids deficiency inhibits the reaction [Oxygen deficiency results in increased expression of VEGFA protein] (PMID 26087400)
- Silybin promotes the reaction [Lipids deficiency inhibits the reaction [Oxygen deficiency results in increased expression of VEGFA protein]] (PMID 26087400)
- Silybin promotes the reaction [Lipids deficiency results in decreased expression of VEGFA protein] (PMID 26087400)

Effects on cell and tissue processes:
- Lipids affects cell population proliferation, in Muscle, Smooth, Vascular, Cells, Cultured (PMID 20598228)
- Lipids affects cell population proliferation, in Macrophages, Cells, Cultured (PMID 20598228)
- [[acetyl methyl tetramethyl tetralin co-treated with Biotin co-treated with Pantothenic Acid co-treated with Dexamethasone co-treated with INS1 protein co-treated with 1-Methyl-3-isobutylxanthine co-treated with Thyroxine co-treated with TF protein] affects cellular lipid metabolic process] which results in increased abundance of Lipids, in Adipocytes, Cells, Cultured (PMID 34323617)
- AICA ribonucleotide inhibits the reaction [[Oleic Acid affects cellular lipid metabolic process] which results in increased abundance of Lipids], in Hep G2 Cells (PMID 24286368)
- cordycepin inhibits the reaction [[Oleic Acid affects cellular lipid metabolic process] which results in increased abundance of Lipids], in Hep G2 Cells (PMID 24286368)
- dorsomorphin inhibits the reaction [cordycepin inhibits the reaction [[Oleic Acid affects cellular lipid metabolic process] which results in increased abundance of Lipids]], in Hep G2 Cells (PMID 24286368)
- dorsomorphin inhibits the reaction [nuciferine inhibits the reaction [[Palmitic Acid affects cellular lipid metabolic process] which results in increased abundance of Lipids]], in Hep G2 Cells (PMID 35565866)
- nuciferine inhibits the reaction [[Palmitic Acid affects cellular lipid metabolic process] which results in increased abundance of Lipids], in Hep G2 Cells (PMID 35565866)
- [Oleic Acid affects cellular lipid metabolic process] which results in increased abundance of Lipids, in Hep G2 Cells (PMID 24286368)
- [Palmitic Acid affects cellular lipid metabolic process] which results in increased abundance of Lipids, in Hep G2 Cells (PMID 35565866)
- [[quinoxyfen co-treated with Biotin co-treated with Pantothenic Acid co-treated with Dexamethasone co-treated with INS1 protein co-treated with 1-Methyl-3-isobutylxanthine co-treated with Thyroxine co-treated with TF protein] affects cellular lipid metabolic process] which results in increased abundance of Lipids, in Adipocytes, Cells, Cultured (PMID 34323617)
- [[Rosiglitazone co-treated with Biotin co-treated with Pantothenic Acid co-treated with Dexamethasone co-treated with INS1 protein co-treated with 1-Methyl-3-isobutylxanthine co-treated with Thyroxine co-treated with TF protein] affects cellular lipid metabolic process] which results in increased abundance of Lipids, in Adipocytes, Cells, Cultured (PMID 34323617)
- [Hypochlorous Acid results in increased oxidation of [APOA1 protein binds to Lipids]] which results in decreased cholesterol efflux, in RAW 264.7 Cells (PMID 33861588)
- fatostatin promotes the reaction [Lipids deficiency results in decreased extracellular vesicle], in Prostate, Cell Line, Tumor (PMID 26087400)
- Lipids deficiency results in decreased extracellular vesicle, in Prostate, Cell Line, Tumor (PMID 26087400)
- Oxygen deficiency affects the reaction [Silybin promotes the reaction [Lipids deficiency results in decreased extracellular vesicle]], in Prostate, Cell Line, Tumor (PMID 26087400)
- Oxygen deficiency inhibits the reaction [fatostatin promotes the reaction [Lipids deficiency results in decreased extracellular vesicle]], in Prostate, Cell Line, Tumor (PMID 26087400)
- Silybin promotes the reaction [Lipids deficiency results in decreased extracellular vesicle], in Prostate, Cell Line, Tumor (PMID 26087400)
- [2-chloroethyl ethyl sulfide affects lipid biosynthetic process] which results in increased abundance of Lipids, in Bronchi, Epithelial Cells, Cell Line, Transformed (PMID 36106344)
- [Allopurinol affects lipid biosynthetic process] which results in decreased abundance of Lipids, in Liver, Cell Line, Tumor (PMID 32535746)
- [Amiodarone affects lipid biosynthetic process] which results in increased abundance of Lipids, in Liver, Cell Line, Tumor (PMID 32535746)
- [cylindrospermopsin affects lipid biosynthetic process] which results in increased abundance of Lipids, in Hep G2 Cells, Spheroids, Cellular (PMID 38735451)
- [Fluorouracil affects lipid biosynthetic process] which results in decreased abundance of Lipids, in Liver, Cell Line, Tumor (PMID 32535746)
- [Indinavir affects lipid biosynthetic process] which results in decreased abundance of Lipids, in Liver, Cell Line, Tumor (PMID 32535746)
- [Indomethacin affects lipid biosynthetic process] which results in increased abundance of Lipids, in Liver, Cell Line, Tumor (PMID 32535746)
- [Methotrexate affects lipid biosynthetic process] which results in decreased abundance of Lipids, in Liver, Cell Line, Tumor (PMID 32535746)
- [[Palmitic Acid co-treated with Oleic Acid] affects lipid biosynthetic process] which results in increased abundance of Lipids, in Hep G2 Cells, Spheroids, Cellular (PMID 38735451)
- [Rifampin affects lipid biosynthetic process] which results in decreased abundance of Lipids, in Liver, Cell Line, Tumor (PMID 32535746)
- [[stearic acid co-treated with Oleic Acid] affects lipid biosynthetic process] which results in decreased abundance of Lipids, in Liver, Cell Line, Tumor (PMID 32535746)
- [Sulindac affects lipid biosynthetic process] which results in increased abundance of Lipids, in Liver, Cell Line, Tumor (PMID 32535746)
- [Thapsigargin affects lipid biosynthetic process] which results in decreased abundance of Lipids, in Liver, Cell Line, Tumor (PMID 32535746)
- [Troglitazone affects lipid biosynthetic process] which results in decreased abundance of Lipids, in Liver, Cell Line, Tumor (PMID 32535746)
- [Tunicamycin affects lipid biosynthetic process] which results in decreased abundance of Lipids, in Liver, Cell Line, Tumor (PMID 32535746)
- [Fatty Acids, Nonesterified affects lipid homeostasis] which results in increased abundance of Lipids, in Hep G2 Cells (PMID 28554169)
- neohesperidin inhibits the reaction [[Fatty Acids, Nonesterified affects lipid homeostasis] which results in increased abundance of Lipids], in Hep G2 Cells (PMID 28554169)
- 2-(2,6-dimethyl-4-(3-(4-(methylthio)phenyl)-3-oxo-1-propenyl)phenoxyl)-2-methylpropanoic acid inhibits the reaction [[[osteum co-treated with Palmitic Acid co-treated with Glucose co-treated with INS protein co-treated with TNF protein co-treated with IL1B protein co-treated with TNF protein] affects lipid metabolic process] which results in increased abundance of Lipids], in Hepatocytes, Cells, Cultured, Intracellular Space (PMID 32613381)
- 2-(2,6-dimethyl-4-(3-(4-(methylthio)phenyl)-3-oxo-1-propenyl)phenoxyl)-2-methylpropanoic acid inhibits the reaction [[[osteum co-treated with Palmitic Acid co-treated with Glucose co-treated with INS protein co-treated with TNF protein co-treated with IL1B protein co-treated with TNF protein] affects lipid metabolic process] which results in increased abundance of Lipids], in Foreskin, Stem Cells, Hepatocytes, Cells, Cultured, Intracellular Space (PMID 32613381)
- [Amiodarone affects lipid metabolic process] which results in increased abundance of Lipids, in Hep G2 Cells (PMID 35156134)
- [Amiodarone affects lipid metabolic process] which results in increased abundance of Lipids, in Hepatocytes, Cells, Cultured (PMID 35156134)
- [Azathioprine affects lipid metabolic process] which results in increased abundance of Lipids, in Hep G2 Cells (PMID 35156134)
- [Azathioprine affects lipid metabolic process] which results in increased abundance of Lipids, in Hepatocytes, Cells, Cultured (PMID 35156134)
- bisphenol AF promotes the reaction [[[INS protein co-treated with 1-Methyl-3-isobutylxanthine co-treated with Dexamethasone co-treated with Rosiglitazone] affects lipid metabolic process] which results in increased abundance of Lipids], in Cells, Cultured (PMID 31596606)
- [Cannabidiol affects lipid metabolic process] which results in increased abundance of Lipids, in Pluripotent Stem Cells, Hepatocytes, Cells, Cultured, Intracellular Space (PMID 39233107)
- [Chlorpromazine affects lipid metabolic process] which results in increased abundance of Lipids, in Hep G2 Cells (PMID 35156134)
- Fenofibrate promotes the reaction [[[osteum co-treated with Palmitic Acid co-treated with Glucose co-treated with INS protein co-treated with TNF protein co-treated with IL1B protein co-treated with TNF protein] affects lipid metabolic process] which results in increased abundance of Lipids], in Foreskin, Stem Cells, Hepatocytes, Cells, Cultured, Intracellular Space (PMID 32613381)
- [[INS protein co-treated with 1-Methyl-3-isobutylxanthine co-treated with Dexamethasone co-treated with Rosiglitazone] affects lipid metabolic process] which results in increased abundance of Lipids, in Cells, Cultured (PMID 31596606)
- [Isoniazid affects lipid metabolic process] which results in increased abundance of Lipids, in Hep G2 Cells (PMID 35156134)
- [Isoniazid affects lipid metabolic process] which results in increased abundance of Lipids, in Hepatocytes, Cells, Cultured (PMID 35156134)
- [Ketoconazole affects lipid metabolic process] which results in increased abundance of Lipids, in Hep G2 Cells (PMID 35156134)
- [Ketoconazole affects lipid metabolic process] which results in increased abundance of Lipids, in Hepatocytes, Cells, Cultured (PMID 35156134)
- [Methotrexate affects lipid metabolic process] which results in increased abundance of Lipids, in Hep G2 Cells (PMID 35156134)
- [[osteum co-treated with Palmitic Acid co-treated with Glucose co-treated with INS protein co-treated with TNF protein co-treated with IL1B protein co-treated with TNF protein] affects lipid metabolic process] which results in increased abundance of Lipids, in Hep G2 Cells, Intracellular Space (PMID 32613381)
- [[osteum co-treated with Palmitic Acid co-treated with Glucose co-treated with INS protein co-treated with TNF protein co-treated with IL1B protein co-treated with TNF protein] affects lipid metabolic process] which results in increased abundance of Lipids, in Hepatocytes, Cell Line, Intracellular Space (PMID 32613381)
- [[osteum co-treated with Palmitic Acid co-treated with Glucose co-treated with INS protein co-treated with TNF protein co-treated with IL1B protein co-treated with TNF protein] affects lipid metabolic process] which results in increased abundance of Lipids, in Foreskin, Stem Cells, Hepatocytes, Cells, Cultured, Intracellular Space (PMID 32613381)
- [[osteum co-treated with Palmitic Acid co-treated with Glucose co-treated with INS protein co-treated with TNF protein co-treated with IL1B protein co-treated with TNF protein] affects lipid metabolic process] which results in increased abundance of Lipids, in Hepatocytes, Cells, Cultured, Intracellular Space (PMID 32613381)
- Pioglitazone inhibits the reaction [[[osteum co-treated with Palmitic Acid co-treated with Glucose co-treated with INS protein co-treated with TNF protein co-treated with IL1B protein co-treated with TNF protein] affects lipid metabolic process] which results in increased abundance of Lipids], in Hep G2 Cells, Intracellular Space (PMID 32613381)
- Pioglitazone inhibits the reaction [[[osteum co-treated with Palmitic Acid co-treated with Glucose co-treated with INS protein co-treated with TNF protein co-treated with IL1B protein co-treated with TNF protein] affects lipid metabolic process] which results in increased abundance of Lipids], in Hepatocytes, Cells, Cultured, Intracellular Space (PMID 32613381)
- Pioglitazone inhibits the reaction [[[osteum co-treated with Palmitic Acid co-treated with Glucose co-treated with INS protein co-treated with TNF protein co-treated with IL1B protein co-treated with TNF protein] affects lipid metabolic process] which results in increased abundance of Lipids], in Foreskin, Stem Cells, Hepatocytes, Cells, Cultured, Intracellular Space (PMID 32613381)
- (R)-2-(3-((benzoxazol-2-yl-d4 (3-(4-methoxyphenoxy-d7)propyl)amino)methyl)phenoxy) butanoic acid inhibits the reaction [[[osteum co-treated with Palmitic Acid co-treated with Glucose co-treated with INS protein co-treated with TNF protein co-treated with IL1B protein co-treated with TNF protein] affects lipid metabolic process] which results in increased abundance of Lipids], in Hep G2 Cells, Intracellular Space (PMID 32613381)
- (R)-2-(3-((benzoxazol-2-yl-d4 (3-(4-methoxyphenoxy-d7)propyl)amino)methyl)phenoxy) butanoic acid inhibits the reaction [[[osteum co-treated with Palmitic Acid co-treated with Glucose co-treated with INS protein co-treated with TNF protein co-treated with IL1B protein co-treated with TNF protein] affects lipid metabolic process] which results in increased abundance of Lipids], in Hepatocytes, Cells, Cultured, Intracellular Space (PMID 32613381)
- Rosiglitazone inhibits the reaction [[[osteum co-treated with Palmitic Acid co-treated with Glucose co-treated with INS protein co-treated with TNF protein co-treated with IL1B protein co-treated with TNF protein] affects lipid metabolic process] which results in increased abundance of Lipids], in Hepatocytes, Cells, Cultured, Intracellular Space (PMID 32613381)
- Rosiglitazone inhibits the reaction [[[osteum co-treated with Palmitic Acid co-treated with Glucose co-treated with INS protein co-treated with TNF protein co-treated with IL1B protein co-treated with TNF protein] affects lipid metabolic process] which results in increased abundance of Lipids], in Foreskin, Stem Cells, Hepatocytes, Cells, Cultured, Intracellular Space (PMID 32613381)
- saroglitazar inhibits the reaction [[[osteum co-treated with Palmitic Acid co-treated with Glucose co-treated with INS protein co-treated with TNF protein co-treated with IL1B protein co-treated with TNF protein] affects lipid metabolic process] which results in increased abundance of Lipids], in Hep G2 Cells, Intracellular Space (PMID 32613381)
- saroglitazar inhibits the reaction [[[osteum co-treated with Palmitic Acid co-treated with Glucose co-treated with INS protein co-treated with TNF protein co-treated with IL1B protein co-treated with TNF protein] affects lipid metabolic process] which results in increased abundance of Lipids], in Hepatocytes, Cells, Cultured, Intracellular Space (PMID 32613381)
- saroglitazar inhibits the reaction [[[osteum co-treated with Palmitic Acid co-treated with Glucose co-treated with INS protein co-treated with TNF protein co-treated with IL1B protein co-treated with TNF protein] affects lipid metabolic process] which results in increased abundance of Lipids], in Foreskin, Stem Cells, Hepatocytes, Cells, Cultured, Intracellular Space (PMID 32613381)
- [tributyltin results in increased lipid metabolic process] which results in increased abundance of Lipids, in MCF-7 Cells (PMID 38936095)
- [Triclosan affects lipid metabolic process] which results in decreased abundance of Lipids, in Mesenchymal Stem Cells, Cells, Cultured, Adipocytes (PMID 38048832)
- [Valproic Acid affects lipid metabolic process] which results in increased abundance of Lipids, in Hep G2 Cells (PMID 35156134)
- [Valproic Acid affects lipid metabolic process] which results in increased abundance of Lipids, in Hepatocytes, Cells, Cultured (PMID 35156134)
- Lipids results in increased positive regulation of cell death, in Neutrophils, Cells, Cultured (PMID 25920576)
- 1,2-bis(2-aminophenoxy)ethane N,N,N',N'-tetraacetic acid acetoxymethyl ester inhibits the reaction [Lipids results in increased positive regulation of cytosolic calcium ion concentration], in Neutrophils, Cells, Cultured (PMID 25920576)
- Lipids results in increased positive regulation of cytosolic calcium ion concentration, in Neutrophils, Cells, Cultured (PMID 25920576)
- Lipids results in increased positive regulation of JNK cascade, in Neutrophils, Cells, Cultured (PMID 25920576)
- Lipids results in increased positive regulation of neutrophil degranulation, in Neutrophils, Cells, Cultured (PMID 25920576)
- Lipids results in increased positive regulation of p38MAPK cascade, in Neutrophils, Cells, Cultured (PMID 25920576)
- 1,2-bis(2-aminophenoxy)ethane N,N,N',N'-tetraacetic acid acetoxymethyl ester inhibits the reaction [Lipids results in increased positive regulation of superoxide anion generation], in Neutrophils, Cells, Cultured (PMID 25920576)
- Lipids results in increased positive regulation of superoxide anion generation, in Neutrophils, Cells, Cultured (PMID 25920576)
- [Heparin co-treated with Lipids] results in increased regulation of blood pressure, in Cardiovascular System (PMID 11980566)
- [Benzalkonium Compounds results in decreased regulation of lipid localization] which results in decreased abundance of Lipids, in Epithelium, Corneal, Cells, Cultured (PMID 29155129)
- [Octoxynol results in decreased regulation of lipid localization] which results in decreased abundance of Lipids, in Epithelium, Corneal, Cells, Cultured (PMID 29155129)
- [Sodium Dodecyl Sulfate results in decreased regulation of lipid localization] which results in decreased abundance of Lipids, in Epithelium, Corneal, Cells, Cultured (PMID 29155129)
- [Heparin co-treated with Lipids] results in increased vasodilation, in Cardiovascular System (PMID 11980566)
